DPPA2: pathway-derived functional interactions
Reactome functional interaction network. Organism: Homo sapiens.

DPPA2 is functionally linked, without direction, to [same complex, shared input] DPPA4, TP53.